Organism: Pseudomonas aeruginosa PAO1
Location: Cytoplasmic

Protein: conserved hypothetical protein (PA3388); also called yaeB